Liver skeletal muscle
Organism: Homo sapiens
Source: UniProt tissue, tissue

Members (3):
1. BNIP1, GADD45GIP1, P3H2